MNXR202894: reaction in the MetaNetX namespace

Reaction: 2 5'-deoxyadenosine (MNXM1103313) + methylcyclopropylglycine-[protein] (MNXM1563451) + A (MNXM35) + 2 L-methionine (MNXM738804) = AH2 (MNXM1105763) + 2 S-adenosyl-L-methionine (MNXM1363767) + L-isoleucyl-[protein] (MNXM1563450)
Not balanced or not checked.

The same reaction in each source database:
- Rhea 78759: L-isoleucyl-[protein] + AH2 + 2 S-adenosyl-L-methionine = methylcyclopropylglycine-[protein] + 2 5'-deoxyadenosine + 2 L-methionine + A + 2 H(+)
